Relations of Homo sapiens NPC1 in Comparative Toxicogenomics Database, through Pathway Commons
This database curates links between chemicals and genes. Its gene-to-gene pairs are inferred by rule, often only because both genes are linked to the same chemical, so the cited papers may not show a direct effect.

NPC1 catalyses a step that follows the step catalysed by AGER [PMID 16174794, 20372816]; AHR [PMID 16174794, 22234961]; CETP [PMID 16174794]; CYP1A1 [PMID 16174794, 22234961]; CYP27A1 [PMID 12531903, 16174794]; CYP7A1 [PMID 16174794, 30709899]; DHCR24 [PMID 16174794, 23042211]; DHCR7 [PMID 15896653, 16174794, 16446309]; FDFT1 [PMID 16174794, 17483544]; HMGCR [PMID 16174794, 23063590]; IRS1 [PMID 10591678, 16174794]; LDLR [PMID 12477733, 16174794]; MVK [PMID 12477733, 16174794, 24073415]; PON1 [PMID 12615663, 16174794]; PPARG [PMID 12044893, 16174794, 16946405, 20372816]; SREBF2 [PMID 16174794, 16946405, 33677747]; UBE2I [PMID 16174794, 33677747]; VDR [PMID 16174794, 25498546].
NPC1 catalyses a step that precedes the step catalysed by ABCA1 [PMID 15983222, 16174794, 20655299, 22022523]; ABCG5 [PMID 15696852, 16174794]; ABCG8 [PMID 15696852, 16174794]; AKR1A1 [PMID 16174794, 18276838, 18322072]; AKR1B1 [PMID 10510318, 16174794]; AKR1B10 [PMID 16174794, 19028477, 21640744]; AKR1C3 [PMID 16174794, 20837989, 32588086, 33025066, 35972551]; APEX1 [PMID 10190555, 16174794]; APOA1 [PMID 16174794, 19797938, 23041272, 25204422]; CAV3 [PMID 16174794, 19221014]; CBR1 [PMID 16174794, 18579125, 19204081, 20670211, 25541467, 30849340]; CBR3 [PMID 16174794, 20007405]; FGF19 [PMID 16174794, 30996006]; LDLR [PMID 16174794, 16477808]; MIR125A [PMID 16174794, 33952798]; MSR1 [PMID 16174794, 20372816]; PON1 [PMID 16174794, 16229851, 16331452].
NPC1 changes the state of BID [PMID 12780785, 16174794]; CASP3 [PMID 16174794, 22252735, 34963561]; CASP9 [PMID 16174794, 34963561]; PARP1 [PMID 10766178, 11082532, 12780785, 16174794, 22252735, 34963561]; PRKCD [PMID 11082532, 16174794]; PTK2 [PMID 10766178, 12780785, 16174794, 17699722, 17965967, 19698806 and 1 more]; TP53 [PMID 12112851, 16174794, 21518493, 35435491].
NPC1 controls expression of ABCA1 [PMID 20056921].
NPC1 has its expression controlled by AHR [PMID 19131362]; ARNT [PMID 19131362]; INS [PMID 28628672]; PPARA [PMID 19710929]; PPARG [PMID 16197558].
NPC1 is affected by 1,1,1-Trichloro-2-(o-chlorophenyl)-2-(p-chlorophenyl)ethane [PMID 18204070]; 2,2',4,4'-Tetrabromodiphenyl ether [PMID 30294300, 31173147]; 2,3,7,8-tetrachlorodibenzodioxine [PMID 15056799, 19131362, 21724226]; 2-methylcholine [PMID 21179406]; 2-palmitoylglycerol [PMID 37199045]; 3-isobutyl-1-methyl-7H-xanthine [PMID 28628672]; 4-(N-nitrosomethylamino)-1-(3-pyridyl)butan-1-one [PMID 19038236]; Aflatoxin B2 alpha [PMID 30157460]; Archazolid B [PMID 25218289]; Arsenic Trioxide [PMID 25419056]; Bisphenol B [PMID 34186270]; Copper [PMID 20971185]; N(alpha)-methyl-L-tryptophan [PMID 31054353]; Resveratrol [PMID 19371625]; Yessotoxin [PMID 30679557]; Zinc deficiency [PMID 18593933]; aflatoxin B1 [PMID 19770486, 27153756, 30157460]; antimycin A [PMID 33512557]; aristolochic acid A [PMID 33212167]; benzene [PMID 19162166]; benzo[a]pyrene [PMID 19131362, 27901495]; benzo[a]pyrene diol epoxide I [PMID 19150397]; bisphenol A [PMID 20678512, 25181051, 29275510, 30903817, 34186270, 34947998]; bisphenol F [PMID 28628672, 34186270]; capsaicin [PMID 18533110, 36044967].
NPC1 is affected by chloropicrin [PMID 26352163]; ciglitazone [PMID 16197558]; cobalt dichloride [PMID 19320972, 19376846]; copper(II) sulfate [PMID 19549813]; crocidolite asbestos [PMID 18687144, 25757056]; cyclosporin A [PMID 20106945, 23830897, 25562108, 27989131]; dexamethasone [PMID 28628672]; doxorubicin [PMID 29803840]; fingolimod hydrochloride [PMID 20056921]; indirubin [PMID 15056799]; indometacin [PMID 28628672]; isotretinoin [PMID 20436886]; ivermectin [PMID 32959892]; methylmercury chloride [PMID 23103053, 28001369]; nocodazole [PMID 16174794]; paracetamol [PMID 21420995, 29067470, 33387578]; phenobarbital [PMID 19159669]; phenylpropanolamine [PMID 27756839]; pirinixic acid [PMID 19710929]; progesterone [PMID 16174794]; ribonucleotide; rotenone [PMID 33512557]; silicon dioxide [PMID 25895662]; sulforaphane [PMID 31838189]; sulindac [PMID 11906190].
NPC1 is affected by sunitinib [PMID 31533062]; temozolomide [PMID 31758290]; tert-butyl hydroperoxide [PMID 15336504]; torkinib [PMID 30679557]; trichostatin A [PMID 28542535]; urethane [PMID 28818685]; valproic acid [PMID 25979313, 28001369].